Constitutive Signaling by NOTCH1 HD Domain Mutants

Organism: Homo sapiens
Source: Reactome R-HSA-2691232

Part of: Signaling by NOTCH1 HD Domain Mutants in Cancer

The heterodimerization (HD) domain of NOTCH1, responsible for association of NOTCH1 extracellular and transmembrane regions after furin-mediated cleavage of NOTCH1 precursor, is one of the hotspots for gain-of-function NOTCH1 mutations in T-cell acute lymphoblastic leukemia (T-ALL) (Weng et al. 2004). NOTCH1 HD domain mutants are responsive to ligand binding, but the activation (through cleavage of S2 and S3 sites and release of the intracellular domain NICD1) also happens spontaneously, in the absence of DLL and JAG ligands (Malecki et al. 2006). The following NOTCH1 HD domain mutants were directly functionally studied by Malecki et al.: NOTCH1 V1576E, NOTCH1 F1592S, NOTCH1 L1593P, NOTCH1 L1596H, NOTCH1 R1598P, NOTCH1 I1616N, NOTCH1 I1616T, NOTCH1 V1676D, NOTCH1 L1678P, NOTCH1 I1680N, NOTCH1 A1701P and NOTCH1 I1718T; other frequent NOTCH1 HD domain mutants (NOTCH1 L1574P, NOTCH1 L1574Q and NOTCH1 L1600P) are assumed to behave in a similar way.
References, PMID: 15472075, 16738328

Steps (the source gives no order):

Step 1. NOTCH1 HD domain mutants bind DLL1
DLL1 binds to NOTCH1 HD (heterodimerization) domain mutants, thereby activating them and stimulating signaling (Malecki et al. 2006).
Reaction: NOTCH1 HD domain mutants + DLL1 → DLL1:NOTCH1 HD domain mutants
Location: plasma membrane
Where:
  NOTCH1 HD domain mutants = any of NOTCH1 V1576E, NOTCH1 F1592S, NOTCH1 L1593P, NOTCH1 L1596H, NOTCH1 R1598P, NOTCH1 I1616N, NOTCH1 I1616T, NOTCH1 V1676D, NOTCH1 L1678P, NOTCH1 I1680N, NOTCH1 A1701P, NOTCH1 I1718T, NOTCH1 L1574P, NOTCH1 L1600P, NOTCH1 L1574Q
  NOTCH1 V1576E = complex of NOTCH1 V1576E Extracellular Fragment, NOTCH1(1665-2555)
  NOTCH1 V1576E Extracellular Fragment: with O-fucosyl-L-threonine at 73, O-fucosyl-L-threonine at 116, O-fucosyl-L-threonine at 194, O-fucosyl-L-threonine at 232, O-fucosyl-L-threonine at 311, O-fucosyl-L-threonine at 349, O-fucosyl-L-threonine at 466, O-fucosyl-L-threonine at 617, O-fucosyl-L-threonine at 692, O-fucosyl-L-threonine at 767, O-fucosyl-L-threonine at 805, O-fucosyl-L-serine at 883, O-fucosyl-L-serine at 921, O-fucosyl-L-threonine at 997, O-fucosyl-L-threonine at 1035, O-fucosyl-L-threonine at 1159, O-fucosyl-L-threonine at 1197, O-fucosyl-L-threonine at 1243, O-fucosyl-L-threonine at 1321, O-fucosyl-L-threonine at 1362, O-fucosyl-L-threonine at 1402, O-glucosyl-L-serine at 65, O-glucosyl-L-serine at 146, O-glucosyl-L-serine at 378, O-glucosyl-L-serine at 458, O-glucosyl-L-serine at 496, O-glucosyl-L-serine at 534, O-glucosyl-L-serine at 609, O-glucosyl-L-serine at 647, O-glucosyl-L-serine at 722, O-glucosyl-L-serine at 759, O-glucosyl-L-serine at 797, O-glucosyl-L-serine at 951, O-glucosyl-L-serine at 1027, O-glucosyl-L-serine at 1065, O-glucosyl-L-serine at 1189, O-glucosyl-L-serine at 1273
  NOTCH1 F1592S = complex of NOTCH1(1665-2555), NOTCH1 F1592S Extracellular Fragment
  NOTCH1 F1592S Extracellular Fragment: with O-fucosyl-L-threonine at 73, O-fucosyl-L-threonine at 116, O-fucosyl-L-threonine at 194, O-fucosyl-L-threonine at 232, O-fucosyl-L-threonine at 311, O-fucosyl-L-threonine at 349, O-fucosyl-L-threonine at 466, O-fucosyl-L-threonine at 617, O-fucosyl-L-threonine at 692, O-fucosyl-L-threonine at 767, O-fucosyl-L-threonine at 805, O-fucosyl-L-serine at 883, O-fucosyl-L-serine at 921, O-fucosyl-L-threonine at 997, O-fucosyl-L-threonine at 1035, O-fucosyl-L-threonine at 1159, O-fucosyl-L-threonine at 1197, O-fucosyl-L-threonine at 1243, O-fucosyl-L-threonine at 1321, O-fucosyl-L-threonine at 1362, O-fucosyl-L-threonine at 1402, O-glucosyl-L-serine at 65, O-glucosyl-L-serine at 146, O-glucosyl-L-serine at 378, O-glucosyl-L-serine at 458, O-glucosyl-L-serine at 496, O-glucosyl-L-serine at 534, O-glucosyl-L-serine at 609, O-glucosyl-L-serine at 647, O-glucosyl-L-serine at 722, O-glucosyl-L-serine at 759, O-glucosyl-L-serine at 797, O-glucosyl-L-serine at 951, O-glucosyl-L-serine at 1027, O-glucosyl-L-serine at 1065, O-glucosyl-L-serine at 1189, O-glucosyl-L-serine at 1273
  NOTCH1 L1593P = complex of NOTCH1 L1593P Extracellular Fragment, NOTCH1(1665-2555)
  NOTCH1 L1593P Extracellular Fragment: with O-fucosyl-L-threonine at 73, O-fucosyl-L-threonine at 116, O-fucosyl-L-threonine at 194, O-fucosyl-L-threonine at 232, O-fucosyl-L-threonine at 311, O-fucosyl-L-threonine at 349, O-fucosyl-L-threonine at 466, O-fucosyl-L-threonine at 617, O-fucosyl-L-threonine at 692, O-fucosyl-L-threonine at 767, O-fucosyl-L-threonine at 805, O-fucosyl-L-serine at 883, O-fucosyl-L-serine at 921, O-fucosyl-L-threonine at 997, O-fucosyl-L-threonine at 1035, O-fucosyl-L-threonine at 1159, O-fucosyl-L-threonine at 1197, O-fucosyl-L-threonine at 1243, O-fucosyl-L-threonine at 1321, O-fucosyl-L-threonine at 1362, O-fucosyl-L-threonine at 1402, O-glucosyl-L-serine at 65, O-glucosyl-L-serine at 146, O-glucosyl-L-serine at 378, O-glucosyl-L-serine at 458, O-glucosyl-L-serine at 496, O-glucosyl-L-serine at 534, O-glucosyl-L-serine at 609, O-glucosyl-L-serine at 647, O-glucosyl-L-serine at 722, O-glucosyl-L-serine at 759, O-glucosyl-L-serine at 797, O-glucosyl-L-serine at 951, O-glucosyl-L-serine at 1027, O-glucosyl-L-serine at 1065, O-glucosyl-L-serine at 1189, O-glucosyl-L-serine at 1273
  NOTCH1 L1596H = complex of NOTCH1(1665-2555), NOTCH1 L1596H Extracellular Fragment
  NOTCH1 L1596H Extracellular Fragment: with O-fucosyl-L-threonine at 73, O-fucosyl-L-threonine at 116, O-fucosyl-L-threonine at 194, O-fucosyl-L-threonine at 232, O-fucosyl-L-threonine at 311, O-fucosyl-L-threonine at 349, O-fucosyl-L-threonine at 466, O-fucosyl-L-threonine at 617, O-fucosyl-L-threonine at 692, O-fucosyl-L-threonine at 767, O-fucosyl-L-threonine at 805, O-fucosyl-L-serine at 883, O-fucosyl-L-serine at 921, O-fucosyl-L-threonine at 997, O-fucosyl-L-threonine at 1035, O-fucosyl-L-threonine at 1159, O-fucosyl-L-threonine at 1197, O-fucosyl-L-threonine at 1243, O-fucosyl-L-threonine at 1321, O-fucosyl-L-threonine at 1362, O-fucosyl-L-threonine at 1402, O-glucosyl-L-serine at 65, O-glucosyl-L-serine at 146, O-glucosyl-L-serine at 378, O-glucosyl-L-serine at 458, O-glucosyl-L-serine at 496, O-glucosyl-L-serine at 534, O-glucosyl-L-serine at 609, O-glucosyl-L-serine at 647, O-glucosyl-L-serine at 722, O-glucosyl-L-serine at 759, O-glucosyl-L-serine at 797, O-glucosyl-L-serine at 951, O-glucosyl-L-serine at 1027, O-glucosyl-L-serine at 1065, O-glucosyl-L-serine at 1189, O-glucosyl-L-serine at 1273
  NOTCH1 R1598P = complex of NOTCH1 R1598P Extracellular Fragment, NOTCH1(1665-2555)
  NOTCH1 R1598P Extracellular Fragment: with O-fucosyl-L-threonine at 73, O-fucosyl-L-threonine at 116, O-fucosyl-L-threonine at 194, O-fucosyl-L-threonine at 232, O-fucosyl-L-threonine at 311, O-fucosyl-L-threonine at 349, O-fucosyl-L-threonine at 466, O-fucosyl-L-threonine at 617, O-fucosyl-L-threonine at 692, O-fucosyl-L-threonine at 767, O-fucosyl-L-threonine at 805, O-fucosyl-L-serine at 883, O-fucosyl-L-serine at 921, O-fucosyl-L-threonine at 997, O-fucosyl-L-threonine at 1035, O-fucosyl-L-threonine at 1159, O-fucosyl-L-threonine at 1197, O-fucosyl-L-threonine at 1243, O-fucosyl-L-threonine at 1321, O-fucosyl-L-threonine at 1362, O-fucosyl-L-threonine at 1402, O-glucosyl-L-serine at 65, O-glucosyl-L-serine at 146, O-glucosyl-L-serine at 378, O-glucosyl-L-serine at 458, O-glucosyl-L-serine at 496, O-glucosyl-L-serine at 534, O-glucosyl-L-serine at 609, O-glucosyl-L-serine at 647, O-glucosyl-L-serine at 722, O-glucosyl-L-serine at 759, O-glucosyl-L-serine at 797, O-glucosyl-L-serine at 951, O-glucosyl-L-serine at 1027, O-glucosyl-L-serine at 1065, O-glucosyl-L-serine at 1189, O-glucosyl-L-serine at 1273
  NOTCH1 I1616N = complex of NOTCH1 I1616N Extracellular Fragment, NOTCH1(1665-2555)
  NOTCH1 I1616N Extracellular Fragment: with O-fucosyl-L-threonine at 73, O-fucosyl-L-threonine at 116, O-fucosyl-L-threonine at 194, O-fucosyl-L-threonine at 232, O-fucosyl-L-threonine at 311, O-fucosyl-L-threonine at 349, O-fucosyl-L-threonine at 466, O-fucosyl-L-threonine at 617, O-fucosyl-L-threonine at 692, O-fucosyl-L-threonine at 767, O-fucosyl-L-threonine at 805, O-fucosyl-L-serine at 883, O-fucosyl-L-serine at 921, O-fucosyl-L-threonine at 997, O-fucosyl-L-threonine at 1035, O-fucosyl-L-threonine at 1159, O-fucosyl-L-threonine at 1197, O-fucosyl-L-threonine at 1243, O-fucosyl-L-threonine at 1321, O-fucosyl-L-threonine at 1362, O-fucosyl-L-threonine at 1402, O-glucosyl-L-serine at 65, O-glucosyl-L-serine at 146, O-glucosyl-L-serine at 378, O-glucosyl-L-serine at 458, O-glucosyl-L-serine at 496, O-glucosyl-L-serine at 534, O-glucosyl-L-serine at 609, O-glucosyl-L-serine at 647, O-glucosyl-L-serine at 722, O-glucosyl-L-serine at 759, O-glucosyl-L-serine at 797, O-glucosyl-L-serine at 951, O-glucosyl-L-serine at 1027, O-glucosyl-L-serine at 1065, O-glucosyl-L-serine at 1189, O-glucosyl-L-serine at 1273
  NOTCH1 I1616T = complex of NOTCH1 I1616T Extracellular Fragment, NOTCH1(1665-2555)
  NOTCH1 I1616T Extracellular Fragment: with O-fucosyl-L-threonine at 73, O-fucosyl-L-threonine at 116, O-fucosyl-L-threonine at 194, O-fucosyl-L-threonine at 232, O-fucosyl-L-threonine at 311, O-fucosyl-L-threonine at 349, O-fucosyl-L-threonine at 466, O-fucosyl-L-threonine at 617, O-fucosyl-L-threonine at 692, O-fucosyl-L-threonine at 767, O-fucosyl-L-threonine at 805, O-fucosyl-L-serine at 883, O-fucosyl-L-serine at 921, O-fucosyl-L-threonine at 997, O-fucosyl-L-threonine at 1035, O-fucosyl-L-threonine at 1159, O-fucosyl-L-threonine at 1197, O-fucosyl-L-threonine at 1243, O-fucosyl-L-threonine at 1321, O-fucosyl-L-threonine at 1362, O-fucosyl-L-threonine at 1402, O-glucosyl-L-serine at 65, O-glucosyl-L-serine at 146, O-glucosyl-L-serine at 378, O-glucosyl-L-serine at 458, O-glucosyl-L-serine at 496, O-glucosyl-L-serine at 534, O-glucosyl-L-serine at 609, O-glucosyl-L-serine at 647, O-glucosyl-L-serine at 722, O-glucosyl-L-serine at 759, O-glucosyl-L-serine at 797, O-glucosyl-L-serine at 951, O-glucosyl-L-serine at 1027, O-glucosyl-L-serine at 1065, O-glucosyl-L-serine at 1189, O-glucosyl-L-serine at 1273
  NOTCH1 V1676D = complex of NOTCH1 Extracellular fragment (NECD1) {O-fucosyl-L-threonine at 73, O-fucosyl-L-threonine at 116, O-fucosyl-L-threonine at 194, O-fucosyl-L-threonine at 232, O-fucosyl-L-threonine at 311, O-fucosyl-L-threonine at 349, O-fucosyl-L-threonine at 466, O-fucosyl-L-threonine at 617, O-fucosyl-L-threonine at 692, O-fucosyl-L-threonine at 767, O-fucosyl-L-threonine at 805, O-fucosyl-L-serine at 883, O-fucosyl-L-serine at 921, O-fucosyl-L-threonine at 997, O-fucosyl-L-threonine at 1035, O-fucosyl-L-threonine at 1159, O-fucosyl-L-threonine at 1197, O-fucosyl-L-threonine at 1243, O-fucosyl-L-threonine at 1321, O-fucosyl-L-threonine at 1362, O-fucosyl-L-threonine at 1402, O-glucosyl-L-serine at 65, O-glucosyl-L-serine at 146, O-glucosyl-L-serine at 378, O-glucosyl-L-serine at 458, O-glucosyl-L-serine at 496, O-glucosyl-L-serine at 534, O-glucosyl-L-serine at 609, O-glucosyl-L-serine at 647, O-glucosyl-L-serine at 722, O-glucosyl-L-serine at 759, O-glucosyl-L-serine at 797, O-glucosyl-L-serine at 951, O-glucosyl-L-serine at 1027, O-glucosyl-L-serine at 1065, O-glucosyl-L-serine at 1189, O-glucosyl-L-serine at 1273}, NOTCH1 V1676D Transmembrane Fragment
  NOTCH1 L1678P = complex of NOTCH1 Extracellular fragment (NECD1) {O-fucosyl-L-threonine at 73, O-fucosyl-L-threonine at 116, O-fucosyl-L-threonine at 194, O-fucosyl-L-threonine at 232, O-fucosyl-L-threonine at 311, O-fucosyl-L-threonine at 349, O-fucosyl-L-threonine at 466, O-fucosyl-L-threonine at 617, O-fucosyl-L-threonine at 692, O-fucosyl-L-threonine at 767, O-fucosyl-L-threonine at 805, O-fucosyl-L-serine at 883, O-fucosyl-L-serine at 921, O-fucosyl-L-threonine at 997, O-fucosyl-L-threonine at 1035, O-fucosyl-L-threonine at 1159, O-fucosyl-L-threonine at 1197, O-fucosyl-L-threonine at 1243, O-fucosyl-L-threonine at 1321, O-fucosyl-L-threonine at 1362, O-fucosyl-L-threonine at 1402, O-glucosyl-L-serine at 65, O-glucosyl-L-serine at 146, O-glucosyl-L-serine at 378, O-glucosyl-L-serine at 458, O-glucosyl-L-serine at 496, O-glucosyl-L-serine at 534, O-glucosyl-L-serine at 609, O-glucosyl-L-serine at 647, O-glucosyl-L-serine at 722, O-glucosyl-L-serine at 759, O-glucosyl-L-serine at 797, O-glucosyl-L-serine at 951, O-glucosyl-L-serine at 1027, O-glucosyl-L-serine at 1065, O-glucosyl-L-serine at 1189, O-glucosyl-L-serine at 1273}, NOTCH1 L1678P Transmembrane Fragment
  NOTCH1 I1680N = complex of NOTCH1 I1680N Transmembrane Fragment, NOTCH1 Extracellular fragment (NECD1) {O-fucosyl-L-threonine at 73, O-fucosyl-L-threonine at 116, O-fucosyl-L-threonine at 194, O-fucosyl-L-threonine at 232, O-fucosyl-L-threonine at 311, O-fucosyl-L-threonine at 349, O-fucosyl-L-threonine at 466, O-fucosyl-L-threonine at 617, O-fucosyl-L-threonine at 692, O-fucosyl-L-threonine at 767, O-fucosyl-L-threonine at 805, O-fucosyl-L-serine at 883, O-fucosyl-L-serine at 921, O-fucosyl-L-threonine at 997, O-fucosyl-L-threonine at 1035, O-fucosyl-L-threonine at 1159, O-fucosyl-L-threonine at 1197, O-fucosyl-L-threonine at 1243, O-fucosyl-L-threonine at 1321, O-fucosyl-L-threonine at 1362, O-fucosyl-L-threonine at 1402, O-glucosyl-L-serine at 65, O-glucosyl-L-serine at 146, O-glucosyl-L-serine at 378, O-glucosyl-L-serine at 458, O-glucosyl-L-serine at 496, O-glucosyl-L-serine at 534, O-glucosyl-L-serine at 609, O-glucosyl-L-serine at 647, O-glucosyl-L-serine at 722, O-glucosyl-L-serine at 759, O-glucosyl-L-serine at 797, O-glucosyl-L-serine at 951, O-glucosyl-L-serine at 1027, O-glucosyl-L-serine at 1065, O-glucosyl-L-serine at 1189, O-glucosyl-L-serine at 1273}
  NOTCH1 A1701P = complex of NOTCH1 A1701P Transmembrane Fragment, NOTCH1 Extracellular fragment (NECD1) {O-fucosyl-L-threonine at 73, O-fucosyl-L-threonine at 116, O-fucosyl-L-threonine at 194, O-fucosyl-L-threonine at 232, O-fucosyl-L-threonine at 311, O-fucosyl-L-threonine at 349, O-fucosyl-L-threonine at 466, O-fucosyl-L-threonine at 617, O-fucosyl-L-threonine at 692, O-fucosyl-L-threonine at 767, O-fucosyl-L-threonine at 805, O-fucosyl-L-serine at 883, O-fucosyl-L-serine at 921, O-fucosyl-L-threonine at 997, O-fucosyl-L-threonine at 1035, O-fucosyl-L-threonine at 1159, O-fucosyl-L-threonine at 1197, O-fucosyl-L-threonine at 1243, O-fucosyl-L-threonine at 1321, O-fucosyl-L-threonine at 1362, O-fucosyl-L-threonine at 1402, O-glucosyl-L-serine at 65, O-glucosyl-L-serine at 146, O-glucosyl-L-serine at 378, O-glucosyl-L-serine at 458, O-glucosyl-L-serine at 496, O-glucosyl-L-serine at 534, O-glucosyl-L-serine at 609, O-glucosyl-L-serine at 647, O-glucosyl-L-serine at 722, O-glucosyl-L-serine at 759, O-glucosyl-L-serine at 797, O-glucosyl-L-serine at 951, O-glucosyl-L-serine at 1027, O-glucosyl-L-serine at 1065, O-glucosyl-L-serine at 1189, O-glucosyl-L-serine at 1273}
  NOTCH1 I1718T = complex of NOTCH1 Extracellular fragment (NECD1) {O-fucosyl-L-threonine at 73, O-fucosyl-L-threonine at 116, O-fucosyl-L-threonine at 194, O-fucosyl-L-threonine at 232, O-fucosyl-L-threonine at 311, O-fucosyl-L-threonine at 349, O-fucosyl-L-threonine at 466, O-fucosyl-L-threonine at 617, O-fucosyl-L-threonine at 692, O-fucosyl-L-threonine at 767, O-fucosyl-L-threonine at 805, O-fucosyl-L-serine at 883, O-fucosyl-L-serine at 921, O-fucosyl-L-threonine at 997, O-fucosyl-L-threonine at 1035, O-fucosyl-L-threonine at 1159, O-fucosyl-L-threonine at 1197, O-fucosyl-L-threonine at 1243, O-fucosyl-L-threonine at 1321, O-fucosyl-L-threonine at 1362, O-fucosyl-L-threonine at 1402, O-glucosyl-L-serine at 65, O-glucosyl-L-serine at 146, O-glucosyl-L-serine at 378, O-glucosyl-L-serine at 458, O-glucosyl-L-serine at 496, O-glucosyl-L-serine at 534, O-glucosyl-L-serine at 609, O-glucosyl-L-serine at 647, O-glucosyl-L-serine at 722, O-glucosyl-L-serine at 759, O-glucosyl-L-serine at 797, O-glucosyl-L-serine at 951, O-glucosyl-L-serine at 1027, O-glucosyl-L-serine at 1065, O-glucosyl-L-serine at 1189, O-glucosyl-L-serine at 1273}, NOTCH1 I1718T Transmembrane Fragment
  NOTCH1 L1574P = complex of NOTCH1 L1574P Extracellular Fragment, NOTCH1(1665-2555)
  NOTCH1 L1574P Extracellular Fragment: with O-fucosyl-L-threonine at 73, O-fucosyl-L-threonine at 116, O-fucosyl-L-threonine at 194, O-fucosyl-L-threonine at 232, O-fucosyl-L-threonine at 311, O-fucosyl-L-threonine at 349, O-fucosyl-L-threonine at 466, O-fucosyl-L-threonine at 617, O-fucosyl-L-threonine at 692, O-fucosyl-L-threonine at 767, O-fucosyl-L-threonine at 805, O-fucosyl-L-serine at 883, O-fucosyl-L-serine at 921, O-fucosyl-L-threonine at 997, O-fucosyl-L-threonine at 1035, O-fucosyl-L-threonine at 1159, O-fucosyl-L-threonine at 1197, O-fucosyl-L-threonine at 1243, O-fucosyl-L-threonine at 1321, O-fucosyl-L-threonine at 1362, O-fucosyl-L-threonine at 1402, O-glucosyl-L-serine at 65, O-glucosyl-L-serine at 146, O-glucosyl-L-serine at 378, O-glucosyl-L-serine at 458, O-glucosyl-L-serine at 496, O-glucosyl-L-serine at 534, O-glucosyl-L-serine at 609, O-glucosyl-L-serine at 647, O-glucosyl-L-serine at 722, O-glucosyl-L-serine at 759, O-glucosyl-L-serine at 797, O-glucosyl-L-serine at 951, O-glucosyl-L-serine at 1027, O-glucosyl-L-serine at 1065, O-glucosyl-L-serine at 1189, O-glucosyl-L-serine at 1273
  NOTCH1 L1600P = complex of NOTCH1 L1600P Extracellular Fragment, NOTCH1(1665-2555)
  NOTCH1 L1600P Extracellular Fragment: with O-fucosyl-L-threonine at 73, O-fucosyl-L-threonine at 116, O-fucosyl-L-threonine at 194, O-fucosyl-L-threonine at 232, O-fucosyl-L-threonine at 311, O-fucosyl-L-threonine at 349, O-fucosyl-L-threonine at 466, O-fucosyl-L-threonine at 617, O-fucosyl-L-threonine at 692, O-fucosyl-L-threonine at 767, O-fucosyl-L-threonine at 805, O-fucosyl-L-serine at 883, O-fucosyl-L-serine at 921, O-fucosyl-L-threonine at 997, O-fucosyl-L-threonine at 1035, O-fucosyl-L-threonine at 1159, O-fucosyl-L-threonine at 1197, O-fucosyl-L-threonine at 1243, O-fucosyl-L-threonine at 1321, O-fucosyl-L-threonine at 1362, O-fucosyl-L-threonine at 1402, O-glucosyl-L-serine at 65, O-glucosyl-L-serine at 146, O-glucosyl-L-serine at 378, O-glucosyl-L-serine at 458, O-glucosyl-L-serine at 496, O-glucosyl-L-serine at 534, O-glucosyl-L-serine at 609, O-glucosyl-L-serine at 647, O-glucosyl-L-serine at 722, O-glucosyl-L-serine at 759, O-glucosyl-L-serine at 797, O-glucosyl-L-serine at 951, O-glucosyl-L-serine at 1027, O-glucosyl-L-serine at 1065, O-glucosyl-L-serine at 1189, O-glucosyl-L-serine at 1273
  NOTCH1 L1574Q = complex of NOTCH1(1665-2555), NOTCH1 L1574Q Extracellular Fragment
  NOTCH1 L1574Q Extracellular Fragment: with O-fucosyl-L-threonine at 73, O-fucosyl-L-threonine at 116, O-fucosyl-L-threonine at 194, O-fucosyl-L-threonine at 232, O-fucosyl-L-threonine at 311, O-fucosyl-L-threonine at 349, O-fucosyl-L-threonine at 466, O-fucosyl-L-threonine at 617, O-fucosyl-L-threonine at 692, O-fucosyl-L-threonine at 767, O-fucosyl-L-threonine at 805, O-fucosyl-L-serine at 883, O-fucosyl-L-serine at 921, O-fucosyl-L-threonine at 997, O-fucosyl-L-threonine at 1035, O-fucosyl-L-threonine at 1159, O-fucosyl-L-threonine at 1197, O-fucosyl-L-threonine at 1243, O-fucosyl-L-threonine at 1321, O-fucosyl-L-threonine at 1362, O-fucosyl-L-threonine at 1402, O-glucosyl-L-serine at 65, O-glucosyl-L-serine at 146, O-glucosyl-L-serine at 378, O-glucosyl-L-serine at 458, O-glucosyl-L-serine at 496, O-glucosyl-L-serine at 534, O-glucosyl-L-serine at 609, O-glucosyl-L-serine at 647, O-glucosyl-L-serine at 722, O-glucosyl-L-serine at 759, O-glucosyl-L-serine at 797, O-glucosyl-L-serine at 951, O-glucosyl-L-serine at 1027, O-glucosyl-L-serine at 1065, O-glucosyl-L-serine at 1189, O-glucosyl-L-serine at 1273
  DLL1:NOTCH1 HD domain mutants = complex of NOTCH1 HD domain mutants, DLL1
References, PMID: 16738328

Step 2. NOTCH1 HD domain mutants bind JAG2
It has not been directly demonstrated that JAG2 binds to and activates NOTCH1 HD (heterodimerization) domain mutants, but NOTCH1 HD domain mutants are expected to respond to JAG2 like they respond to DLL1 (Malecki et al. 2006).
Reaction: JAG2 + NOTCH1 HD domain mutants → JAG2:NOTCH1 HD domain mutants
Location: plasma membrane
Where:
  JAG2:NOTCH1 HD domain mutants = complex of JAG2, NOTCH1 HD domain mutants
References, PMID: 16738328

Step 3. NOTCH1 HD domain mutants are cleaved to produce NEXT1 irrespective of ligand binding
When the gamma-secretase complex is inhibited, the transmembrane fragment of NOTCH1 HD domain mutants that corresponds in size to ADAM10/17 cleavage product NEXT1 accumulates in treated cells. This serves as indirect evidence of cleavage of NOTCH1 heterodimerization domain mutants by ADAM10/17 metalloprotease(s). Importantly, in the case of NOTCH1 HD domain mutants, NEXT1 fragment, as well as the gamma-secretase cleavage product NICD1, are detectable in the absence of DLL/JAG ligand binding. Therefore, NOTCH1 HD domain mutants, although capable of and responsive to ligand binding, are constitutively active because of S2 site cleavage by ADAM10/17 in the absence of ligand. The constitutive S2 site cleavage of NOTCH1 HD domain mutants could be due to their altered conformation or due to increased rate of spontaneous dissociation of NOTCH1 extracellular and transmembrane subunits (Malecki et al. 2006). Both of these scenarios could make the S2 site constitutively accessible to ADAM10/17, but the exact mechanism has not been established.
Reaction: NOTCH1 HD domain mutants/Ub-DLL/JAG:NOTCH1 HD domain mutants [plasma membrane] → NOTCH1(1721-2555) [plasma membrane] + NOTCH1 HD domain mutant fragments/Ub-DLL/JAG:NOTCH1 HD domain mutant fragments [extracellular region]
Enzyme or catalyst: ADAM10/17:Zn2+ [plasma membrane], metallopeptidase activity
Where:
  NOTCH1 HD domain mutants/Ub-DLL/JAG:NOTCH1 HD domain mutants = any of NOTCH1 HD domain mutants, Ub-DLL/JAG:NOTCH1 HD domain mutants
  Ub-DLL/JAG:NOTCH1 HD domain mutants = complex of DLL/JAG:NOTCH1 HD domain mutants, ubiquitin
  DLL/JAG:NOTCH1 HD domain mutants = any of DLL1:NOTCH1 HD domain mutants, DLL4:NOTCH1 HD domain mutants, JAG1:NOTCH1 HD domain mutants, JAG2:NOTCH1 HD domain mutants
  DLL4:NOTCH1 HD domain mutants = complex of DLL4, NOTCH1 HD domain mutants
  JAG1:NOTCH1 HD domain mutants = complex of NOTCH1 HD domain mutants, JAG1
  ubiquitin = any of RPS27A(1-76), UBA52(1-76), UBB(1-76), UBB(77-152), UBB(153-228), UBC(1-76), UBC(77-152), UBC(153-228), UBC(229-304), UBC(305-380), UBC(381-456), UBC(457-532), UBC(533-608), UBC(609-684)
  NOTCH1 HD domain mutant fragments/Ub-DLL/JAG:NOTCH1 HD domain mutant fragments = any of NOTCH1 HD domain mutant fragments, Ub-DLL/JAG:NOTCH1 HD Domain Mutant Fragments
  NOTCH1 HD domain mutant fragments = any of NOTCH1 V1576E fragment, NOTCH1 F1592S fragment, NOTCH1 L1593P fragment, NOTCH1 L1596H fragment, NOTCH1 R1598P fragment, NOTCH1 I1616N fragment, NOTCH1 I1616T fragment, NOTCH1 V1676D fragment, NOTCH1 L1678P fragment, NOTCH1 I1680N fragment, NOTCH1 A1701P fragment, NOTCH1 I1718T fragment, NOTCH1 L1574P fragment, NOTCH1 L1574Q fragment, NOTCH1 L1600P fragment
  NOTCH1 V1576E fragment = complex of NOTCH1 V1576E Extracellular Fragment, NOTCH1(1665-1720)
  NOTCH1 F1592S fragment = complex of NOTCH1(1665-1720), NOTCH1 F1592S Extracellular Fragment
  NOTCH1 L1593P fragment = complex of NOTCH1(1665-1720), NOTCH1 L1593P Extracellular Fragment
  NOTCH1 L1596H fragment = complex of NOTCH1(1665-1720), NOTCH1 L1596H Extracellular Fragment
  NOTCH1 R1598P fragment = complex of NOTCH1(1665-1720), NOTCH1 R1598P Extracellular Fragment
  NOTCH1 I1616N fragment = complex of NOTCH1(1665-1720), NOTCH1 I1616N Extracellular Fragment
  NOTCH1 I1616T fragment = complex of NOTCH1(1665-1720), NOTCH1 I1616T Extracellular Fragment
  NOTCH1 V1676D fragment = complex of NOTCH1 Extracellular fragment (NECD1) {O-fucosyl-L-threonine at 73, O-fucosyl-L-threonine at 116, O-fucosyl-L-threonine at 194, O-fucosyl-L-threonine at 232, O-fucosyl-L-threonine at 311, O-fucosyl-L-threonine at 349, O-fucosyl-L-threonine at 466, O-fucosyl-L-threonine at 617, O-fucosyl-L-threonine at 692, O-fucosyl-L-threonine at 767, O-fucosyl-L-threonine at 805, O-fucosyl-L-serine at 883, O-fucosyl-L-serine at 921, O-fucosyl-L-threonine at 997, O-fucosyl-L-threonine at 1035, O-fucosyl-L-threonine at 1159, O-fucosyl-L-threonine at 1197, O-fucosyl-L-threonine at 1243, O-fucosyl-L-threonine at 1321, O-fucosyl-L-threonine at 1362, O-fucosyl-L-threonine at 1402, O-glucosyl-L-serine at 65, O-glucosyl-L-serine at 146, O-glucosyl-L-serine at 378, O-glucosyl-L-serine at 458, O-glucosyl-L-serine at 496, O-glucosyl-L-serine at 534, O-glucosyl-L-serine at 609, O-glucosyl-L-serine at 647, O-glucosyl-L-serine at 722, O-glucosyl-L-serine at 759, O-glucosyl-L-serine at 797, O-glucosyl-L-serine at 951, O-glucosyl-L-serine at 1027, O-glucosyl-L-serine at 1065, O-glucosyl-L-serine at 1189, O-glucosyl-L-serine at 1273}, NOTCH1 V1676D S2 cleavage fragment
  NOTCH1 L1678P fragment = complex of NOTCH1 Extracellular fragment (NECD1) {O-fucosyl-L-threonine at 73, O-fucosyl-L-threonine at 116, O-fucosyl-L-threonine at 194, O-fucosyl-L-threonine at 232, O-fucosyl-L-threonine at 311, O-fucosyl-L-threonine at 349, O-fucosyl-L-threonine at 466, O-fucosyl-L-threonine at 617, O-fucosyl-L-threonine at 692, O-fucosyl-L-threonine at 767, O-fucosyl-L-threonine at 805, O-fucosyl-L-serine at 883, O-fucosyl-L-serine at 921, O-fucosyl-L-threonine at 997, O-fucosyl-L-threonine at 1035, O-fucosyl-L-threonine at 1159, O-fucosyl-L-threonine at 1197, O-fucosyl-L-threonine at 1243, O-fucosyl-L-threonine at 1321, O-fucosyl-L-threonine at 1362, O-fucosyl-L-threonine at 1402, O-glucosyl-L-serine at 65, O-glucosyl-L-serine at 146, O-glucosyl-L-serine at 378, O-glucosyl-L-serine at 458, O-glucosyl-L-serine at 496, O-glucosyl-L-serine at 534, O-glucosyl-L-serine at 609, O-glucosyl-L-serine at 647, O-glucosyl-L-serine at 722, O-glucosyl-L-serine at 759, O-glucosyl-L-serine at 797, O-glucosyl-L-serine at 951, O-glucosyl-L-serine at 1027, O-glucosyl-L-serine at 1065, O-glucosyl-L-serine at 1189, O-glucosyl-L-serine at 1273}, NOTCH1 L1678P S2 cleavage fragment
  NOTCH1 I1680N fragment = complex of NOTCH1 Extracellular fragment (NECD1) {O-fucosyl-L-threonine at 73, O-fucosyl-L-threonine at 116, O-fucosyl-L-threonine at 194, O-fucosyl-L-threonine at 232, O-fucosyl-L-threonine at 311, O-fucosyl-L-threonine at 349, O-fucosyl-L-threonine at 466, O-fucosyl-L-threonine at 617, O-fucosyl-L-threonine at 692, O-fucosyl-L-threonine at 767, O-fucosyl-L-threonine at 805, O-fucosyl-L-serine at 883, O-fucosyl-L-serine at 921, O-fucosyl-L-threonine at 997, O-fucosyl-L-threonine at 1035, O-fucosyl-L-threonine at 1159, O-fucosyl-L-threonine at 1197, O-fucosyl-L-threonine at 1243, O-fucosyl-L-threonine at 1321, O-fucosyl-L-threonine at 1362, O-fucosyl-L-threonine at 1402, O-glucosyl-L-serine at 65, O-glucosyl-L-serine at 146, O-glucosyl-L-serine at 378, O-glucosyl-L-serine at 458, O-glucosyl-L-serine at 496, O-glucosyl-L-serine at 534, O-glucosyl-L-serine at 609, O-glucosyl-L-serine at 647, O-glucosyl-L-serine at 722, O-glucosyl-L-serine at 759, O-glucosyl-L-serine at 797, O-glucosyl-L-serine at 951, O-glucosyl-L-serine at 1027, O-glucosyl-L-serine at 1065, O-glucosyl-L-serine at 1189, O-glucosyl-L-serine at 1273}, NOTCH1 I1680N S2 cleavage fragment
  NOTCH1 A1701P fragment = complex of NOTCH1 A1701P S2 cleavage fragment, NOTCH1 Extracellular fragment (NECD1) {O-fucosyl-L-threonine at 73, O-fucosyl-L-threonine at 116, O-fucosyl-L-threonine at 194, O-fucosyl-L-threonine at 232, O-fucosyl-L-threonine at 311, O-fucosyl-L-threonine at 349, O-fucosyl-L-threonine at 466, O-fucosyl-L-threonine at 617, O-fucosyl-L-threonine at 692, O-fucosyl-L-threonine at 767, O-fucosyl-L-threonine at 805, O-fucosyl-L-serine at 883, O-fucosyl-L-serine at 921, O-fucosyl-L-threonine at 997, O-fucosyl-L-threonine at 1035, O-fucosyl-L-threonine at 1159, O-fucosyl-L-threonine at 1197, O-fucosyl-L-threonine at 1243, O-fucosyl-L-threonine at 1321, O-fucosyl-L-threonine at 1362, O-fucosyl-L-threonine at 1402, O-glucosyl-L-serine at 65, O-glucosyl-L-serine at 146, O-glucosyl-L-serine at 378, O-glucosyl-L-serine at 458, O-glucosyl-L-serine at 496, O-glucosyl-L-serine at 534, O-glucosyl-L-serine at 609, O-glucosyl-L-serine at 647, O-glucosyl-L-serine at 722, O-glucosyl-L-serine at 759, O-glucosyl-L-serine at 797, O-glucosyl-L-serine at 951, O-glucosyl-L-serine at 1027, O-glucosyl-L-serine at 1065, O-glucosyl-L-serine at 1189, O-glucosyl-L-serine at 1273}
  NOTCH1 I1718T fragment = complex of NOTCH1 I1718T S2 cleavage fragment, NOTCH1 Extracellular fragment (NECD1) {O-fucosyl-L-threonine at 73, O-fucosyl-L-threonine at 116, O-fucosyl-L-threonine at 194, O-fucosyl-L-threonine at 232, O-fucosyl-L-threonine at 311, O-fucosyl-L-threonine at 349, O-fucosyl-L-threonine at 466, O-fucosyl-L-threonine at 617, O-fucosyl-L-threonine at 692, O-fucosyl-L-threonine at 767, O-fucosyl-L-threonine at 805, O-fucosyl-L-serine at 883, O-fucosyl-L-serine at 921, O-fucosyl-L-threonine at 997, O-fucosyl-L-threonine at 1035, O-fucosyl-L-threonine at 1159, O-fucosyl-L-threonine at 1197, O-fucosyl-L-threonine at 1243, O-fucosyl-L-threonine at 1321, O-fucosyl-L-threonine at 1362, O-fucosyl-L-threonine at 1402, O-glucosyl-L-serine at 65, O-glucosyl-L-serine at 146, O-glucosyl-L-serine at 378, O-glucosyl-L-serine at 458, O-glucosyl-L-serine at 496, O-glucosyl-L-serine at 534, O-glucosyl-L-serine at 609, O-glucosyl-L-serine at 647, O-glucosyl-L-serine at 722, O-glucosyl-L-serine at 759, O-glucosyl-L-serine at 797, O-glucosyl-L-serine at 951, O-glucosyl-L-serine at 1027, O-glucosyl-L-serine at 1065, O-glucosyl-L-serine at 1189, O-glucosyl-L-serine at 1273}
  NOTCH1 L1574P fragment = complex of NOTCH1 L1574P Extracellular Fragment, NOTCH1(1665-1720)
  NOTCH1 L1574Q fragment = complex of NOTCH1(1665-1720), NOTCH1 L1574Q Extracellular Fragment
  NOTCH1 L1600P fragment = complex of NOTCH1 L1600P Extracellular Fragment, NOTCH1(1665-1720)
  Ub-DLL/JAG:NOTCH1 HD Domain Mutant Fragments = complex of DLL/JAG:NOTCH1 HD Domain Mutant Fragments, ubiquitin
  DLL/JAG:NOTCH1 HD Domain Mutant Fragments = any of DLL1:NOTCH1 HD domain mutant fragments, DLL4:NOTCH1 HD domain mutant fragments, JAG1:NOTCH1 HD domain mutant fragments, JAG2:NOTCH1 HD domain mutant fragments
  DLL1:NOTCH1 HD domain mutant fragments = complex of NOTCH1 HD domain mutant fragments, DLL1
  DLL4:NOTCH1 HD domain mutant fragments = complex of NOTCH1 HD domain mutant fragments, DLL4
  JAG1:NOTCH1 HD domain mutant fragments = complex of NOTCH1 HD domain mutant fragments, JAG1
  JAG2:NOTCH1 HD domain mutant fragments = complex of JAG2, NOTCH1 HD domain mutant fragments
  ADAM10/17:Zn2+ = complex of ADAM10/17, Zn2+
  ADAM10/17 = any of ADAM10, ADAM17(215-824)
References, PMID: 16738328, 10882063, 9244301, 17401372, 12354787, 19726682

Step 4. NOTCH1 HD domain mutants bind JAG1
It has not been directly shown that JAG1 binds to and activates NOTCH1 HD (heterodimerization) domain mutants, but NOTCH1 HD mutants are expected to respond to JAG1 like they respond to DLL1 (Malecki et al. 2006).
Reaction: NOTCH1 HD domain mutants + JAG1 → JAG1:NOTCH1 HD domain mutants
Location: plasma membrane
References, PMID: 16738328

Step 5. NOTCH1 HD domain mutants bind DLL4
It has not been directly demonstrated that DLL4 binds to and activates NOTCH1 HD (heterodimerization) domain mutants, but NOTCH1 HD domain mutants are expected to respond to DLL4 like they respond to DLL1 (Malecki et al. 2006).
Reaction: DLL4 + NOTCH1 HD domain mutants → DLL4:NOTCH1 HD domain mutants
Location: plasma membrane
References, PMID: 16738328

Step 6. Ubiquitination of DLL/JAG ligands upon binding to NOTCH1 HD domain mutants
Ubiquitination of DLL/JAG ligands upon binding to NOTCH1 HD domain mutants has not been investigated but is assumed to occur based on the behavior of the wild-type NOTCH1 (Lai et al. 2001, Itoh et al. 2003, Koo et al. 2005, Lai et al. 2005, Le Borgne et al. 2005, Pistouli et al. 2005, Song et al. 2006, Koo et al. 2007, Koutelou et al. 2008).
Reaction: DLL/JAG:NOTCH1 HD domain mutants [plasma membrane] + ubiquitin [cytosol] → Ub-DLL/JAG:NOTCH1 HD domain mutants [plasma membrane]
Enzyme or catalyst: MIB/NEURL [cytosol], ubiquitin-protein transferase activity (EC 6.3.2.19)
Where:
  MIB/NEURL = any of MIB1, MIB2, NEURL (NEURL1), NEURL1B
References, PMID: 18043734, 11740940, 12530964, 18077452, 17003037, 15760269, 15829515, 16093323, 15824097

Participating genes (15): ADAM10, ADAM17, DLL1, DLL4, JAG1, JAG2, MIB1, MIB2, NEURL1, NEURL1B, NOTCH1, RPS27A, UBA52, UBB, UBC